# chlorophyllide-b:phytyl-diphosphate phytyltransferase
KEGG reaction R09067

[Equation]
Chlorophyllide b + Phytyl diphosphate <=> Chlorophyll b + Diphosphate

[Compounds]
  Diphosphate (C00013, H4P2O7)
  Chlorophyll b (C05307, C55H70MgN4O6)
  Phytyl diphosphate (C05427, C20H42O7P2)
  Chlorophyllide b (C16541, C35H32MgN4O6)

[Substrate-product pairs]
  Chlorophyll b / Chlorophyllide b (RC00020)

[Pathways]
  Porphyrin metabolism (map00860)
  Metabolic pathways (map01100)
  Biosynthesis of secondary metabolites (map01110)

[Enzymes]
  chlorophyll synthase (EC 2.5.1.62)

[Orthologs]
  chlorophyll/bacteriochlorophyll a synthase (chlG, bchG, K04040): Arabidopsis G4
